Reaction: NAD+ + Coenzyme A + alpha-Oxo-benzeneacetic acid <-> NADH + H+ + CO2 + Benzoyl-CoA (SABIO-RK)